DIFFERENTIAL ROLES AND ACTIVATION OF MAMMALIAN TARGET OF RAPAMYCIN COMPLEXES 1 AND 2 DURING CELL MIGRATION IN PROSTATE CANCER CELLS
DIFFERENTIAL ROLES AND ACTIVATION OF MAMMALIAN TARGET OF RAPAMYCIN COMPLEXES 1 AND 2 DURING CELL MIGRATION IN PROSTATE CANCER CELLS. Smrruthi Vaidegi Venugopal, et al. Prostate. ;80(5):412-423. PMC7232714, Figure 8:

Signaling by EGF causes the activation of mTORC1 by phosphorylation of mTOR at Ser-2448. Activation of mTORC1 leads to the activation of Rac1, and due to its proximity to RICTOR component of mTORC2, induces activation of mTORC2 by phosphorylating its mTOR at Ser-2481, thereby leads to prostate cancer cell migration.

Candidate Homo sapiens genes, from OCR of the figure and alias matching: EGF, PAH, RICTOR, RAC1
